3-deoxy-D-manno-octulosonate biosynthesis in Yersinia pestis bv. Antiqua (strain Angola)

Class: Carbohydrate biosynthesis

Sub-pathway: 3-deoxy-D-manno-octulosonate from D-ribulose 5-phosphate
Step 2 of 3: 2-dehydro-3-deoxyphosphooctonate aldolase, gene kdsA (YpAngola_A2456), UniProt A9QZ04, EC 2.5.1.55
  D-arabinose 5-phosphate + phosphoenolpyruvate + H2O = 3-deoxy-alpha-D-manno-2-octulosonate-8-phosphate + phosphate [RHEA:14053]
  Location: Cytoplasm
  Evidence for the pathway: by sequence model
